EC 4.1.99.3: deoxyribodipyrimidine photo-lyase (BRENDA) (part 3 of 11)
Reaction: cyclobutadipyrimidine (in DNA) = 2 pyrimidine residues (in DNA)
Crystal structure in Escherichia coli: crystal structure of DNA photolyase from Escherichia coli is representative for the entire family. Enzyme is composed of two domains: an N-terminal alpha/beta domain (residues 1-131) and a C-terminal alpha-helical domain (residues 204-471). The two domains are connected by a long and structured interdomain loop. The photoantenna chromophore (MTHF) is located in a shallow groove between the two domains, while the FADH cofactor is deeply buried within the alpha-helical domain and is tightly bound by hydrogen bonds and ionic interactions with at least 14 amino acids. Distance between the photoantenna and the catalytic chromophore is 16.8 A center to center. A surface potential representation of the enzyme reveals the presence of a positively charged groove running nearly two-thirds of the length of the molecule and, lying in the approximate center of the groove, a hole leading to the flavin cofactor. [Sancar 2006]; shows an N-terminal alpha/beta domain and a C-terminal alpha-helical domain [Mueller 2009]; crystal structure of photolyase shows that a positively charged groove on the surface of the protein which might interact with the DNA backbone and a hydrophobic cavity locates at the center. The cavity has the right dimension to hold a cis,syn cyclobutane pyrimidine dimer, and Trp277 forms one side wall of it. Photolyase binds DNA chain containing a cyclobutane pyrimidine dimer, flips it out into the cavity, and Trp277 stacks with the 5' side of the cyclobutane pyrimidine dimer by pi-pi interaction [Xu 2010b]; crystal structure of Escherichia coli photolyase, overview [Sancar 2016]; crystal structure analysis, structure comparisons, overview [Kavakli 2017]
Cloning in Escherichia coli: expressed in Escherichia coli [Hu 2008]; cloned in Escherichia coli [Byrdin 2007, Lukacs 2006, Yang 2007]; cloned in Escherichia coli as a C-terminal His-tagged fusion protein [Xu 2006]; cloned and overexpressed in Escherichia coli by using plasmid pMS969 (TetR AmpR Phr+), a derivative of ptac12 and propagation in any RecA- strain carrying Flac iQ. Optimal levels of expression are obtained using freshly transformed cells. Single colony is inoculated into 5 ml of LB and incubated at 37°C with shaking for 8 h. 1 ml of preculture is used to prepare an overnight culture consisting of 100 ml of LB. 10 ml of the overnight culture are added to 1 liter of LB and incubated with vigorous shaking at 37°C until the A600: 0.6-0.8 (3.5-4 h), at which time 2.0 ml of 0.5 M IPTG is added. Incubation is continued for another 4 h, at which point the photolyase typically constitutes 10-15% of total cellular protein [Sancar 2006]; expressed in Escherichia coli strain BL21(DE3) [Xu 2008a]; expressed in MS09 cells [Yang 2008]; holophotolyase (both flavin and antenna cofactor 5,10-methenyltetrahydrofolate present) overexpressed [Thiagarajan 2010]; wild-type and mutant [Byrdin 2010]; recombinant expression of His6-tagged enzyme in Escherichia coli strain BL21(DE3) [Wijaya 2013]; recombinant overexpression in Escherichia coli [Sancar 2016]; gene phrB, overexpression in MS09 cells [Narayanan 2017]; unrooted phylogenetic tree [Kavakli 2017]
Purification in Escherichia coli: cells are destructed by sonication in the presence of 10 mM 2-mercaptoethanol. After centrifugation photolyase is purified by chromatography on heparin-Sepharose C1-6B resin by elution with a 0.1 to 1.1 M NaCl gradient in 0.01 M potassium phosphate (pH 7.0) and 10 mM mercaptoethanol, followed by chromatography on SP-Sepharose fast flow resin eluted with a 0.04 to 0.3 M NaCl gradient [Byrdin 2007]; by using Ni2+ chelating Sepharose Fast Flow columns and Sephadex gel filtration resins. Methenyltetrahydrofolate-free photolyase is obtained by binding the C-terminal His-tagged holoenzyme to a metal-affinity column at neutral pH and washing the column with deionized water. The defolated enzyme can be eluated with 0.5 M imidazole pH 7.2. Apo-photolyase is obtained by treating the His-tagged holoenzyme with 0.5 M imidazole pH 10.0 [Xu 2006]; protein is purified by chromatography on heparin-Sepharose CL-6B resin by elution with a 0.1-1.1 M NaCl gradient in 0.01 M potassium phosphate pH 7.0, 10 mM 2-mercaptoethanol, followed by chromatography on SP-Sepharose Fast Flow resin eluted with a 0.04-0.3 M NaCl gradient. To minimize oxidation of the FAD chromophore during purification, solutions are flushed with and kept under nitrogen [Lukacs 2006]; cells are purified by ammonium sulfate precipitation, blue sepharose chromatography, Bio Gel P-100 chromatography and hydroxylapatite chromatography. The described procedure typically yields 15-25 mg of above 98% pure photolyase from 5 liters of culture (850 mg total protein). Quality of the enzyme may be gauged initially by the color of the preparation. Preparations that appear deep blue are of good quality. Oxidation of the neutral blue flavin radical chromophore to FADox yields preparations displaying a green or yellow color depending on the extent of oxidation. [Sancar 2006]; one day purification: following growth and collection of cells from 5 L of culture, cells are suspended in 25 ml (per 17.5 g of cells) of bufferA (50mM HEPES (pH 7.0), 100mM NaCl, 10% sucrose (w/v), 10 mM DTT), lysed by sonication, and centrifuged. Supernatant is applied to a Blue Sepharose CL-6B column. After washing with 510 column volumes, column is developed with a gradient of 0.12 M KCl in buffer B (50 mM HEPES (pH 7.0), 10% (v/v) glycerol, 10 mM DTT). Combined blue-colored fractions are precipitated with NH4SO4 (0.43 g/ml). Pellet is dissolved in buffer B containing 50 mM NaCl, and applied to a HiPrep 26/10 desalting column, and eluted with the same buffer. Combined blue-colored fractions are applied to a heparin Sepharose CL-6B column, washed with 5 column volumes, and eluted with a gradient of 0.1-1M KCl in buffer B. Fractions are pooled and concentrated by ultrafiltration using C-30 membranes [Sancar 2006]
Purification in Escherichia coli: rapid purification method: sufficient quality for use as repair reagents, but not sufficient purity for some photophysical experiments. 5 L of cells are grown, induced with IPTG, collected, and lysed. Following collection of the NH4SO4 precipitate, proteins are suspended in 10 ml of equilibration buffer (50 mM Tris (pH 7.5), 100 mM KCl, 1 mM EDTA, 10% glycerol, 10 mM beta-ME). Mix is dialyzed for at least 4 h against 1 L of equilibration buffer. Clear dialysate is loaded onto a 50 ml Blue Sepharose column, washed with 300 ml of equilibration buffer and 300 ml of wash buffer. Elution by washing the column with high salt elution buffer (50 mM Tris (pH 7.5), 2 M KCl, 1 mM EDTA, 10% glycerol, 10 mM beta-ME). Fractions are pooled and dialyzed against 20-50 volumes of 33 mM potassium phosphate buffer (33 mM KH2PO4 (pH 6.8), 1 mM EDTA, 10% glycerol, 10 mM beta-ME). Dialysate is applied to a 10 ml hydroxylapatite column equilibrated with 33 mM potassium phosphate buffer minus glycerol. Column is washed with 75 ml of 33 mM potassium phosphate buffer and column developed with a 75 ml gradient of 33-330 mM potassium phosphate buffer, followed by a 20 ml wash with 330 mM potassium phosphate buffer. This procedure yields up to 10 mg from peak fractions that are 90% pure. [Sancar 2006]; Ni2+ chelating Sepharose column chromatography [Xu 2008a]; blue Sepharose column chromatography and phenyl Sepharose column chromatography [Yang 2008]; holophotolyase [Thiagarajan 2010]; wild-type and mutant [Byrdin 2010]; purified with neutral radical FADH and/or oxidized FAD forms and then converted to a fully reduced FADH- form under anaerobic conditions [Chang 2010]; recombinant His6-tagged enzyme from Escherichia coli strain BL21(DE3) by cobalt affinity chromatography [Wijaya 2013]; recombinant enzyme from Escherichia coli overproducing cells [Sancar 2016]; recombinant enzyme from MS09 cells by ammonium sulfate fractionation and gel filtration, followed by an adsorption chromatography, and heparin affinity chromatography [Narayanan 2017]
Application in Escherichia coli: analysis (the novel substrate (a modified thymidine 10-mer with a central CPD and all bases, except the one at the 3' end, replaced by 5,6-dihydrothymine) is a promising tool for fast and ultrafast transient absorption studies on pyrimidine dimer splitting by CPD photolyase) [Thiagarajan 2010]
Names used in Escherichia coli: photolyase [Hu 2008, Byrdin 2007, Sancar 2008, Byrdin 2010, Sokolowsky 2010, Sancar 2016, Liu 2015]; PHR [Hu 2008, Goosen 2008, Kao 2008, Chang 2010, Vechtomova 2020]; DNA photolyase [Yang 2006, Xu 2006, Essen 2006, Lukacs 2006, Yang 2007, Sancar 2006, Prytkova 2007, Xu 2008a, Lukacs 2008, Balland 2009, Murphy 2008, Byrdin 2008, Yang 2008, Henbest 2008, Kodali 2009, Moldt 2009, Byrdin 2010, Sokolowsky 2010, Brettel 2010, Xu 2010b, Wilson 2011, Liu 2011, Schelvis 2015, Mueller 2016, Narayanan 2017]; DNA photolyase [Liu 2015, Zhang 2016, Vechtomova 2020]; CPD-photolyase [Goosen 2008, Mueller 2009]; CPD photolyase [Kao 2008, Balland 2009, Sancar 2008, Murphy 2008, Henbest 2008, Okafuji 2010, Chang 2010, Chaves 2011a, Liu 2011, Kavakli 2017, Liu 2015, Zhang 2016, Vechtomova 2020]; photoreactivating enzyme [Sancar 2008]; cyclobutane pyrimidine dimer photolyase [Murphy 2008, Thiagarajan 2010, Wijaya 2013, Liu 2015, Vechtomova 2020]; CPD photolyase photolyase [Thiagarajan 2010]; CPD-Phr [Mueller 2009, Wijaya 2013]; class I CPD photolyase [Okafuji 2010]; class I cyclobutane pyrimidine dimer photolyase [Okafuji 2010]; class I photolyase [Okafuji 2010]; CPDI [Okafuji 2010]; CPD class I photolyase [Lucas-Lledo 2009]; cyclobutane pyrimidine dimer PHR [Wijaya 2013]; thymine dimer by photolyase [Liu 2011]; class I PL [Zhang 2017]; EcPL [Zhang 2017, Mueller 2016, Zhang 2016]; PhrB [Mueller 2016]; CPD PHR I [Vechtomova 2020]

Protein in Synechococcus elongatus PCC 7942 = FACHB-805: studied in [Yasui 1988, Sutherland 1981, Sancar 1990, Tamada 1997, MacFarlane 2003, Kort 2004, Mees 2004, Zhang 2007, Miyazawa 2008, Masson 2009, Balland 2009, Zheng 2008, McLeod 2009, Brolich 2010, Damiani 2009, Thiagarajan 2010, Mueller 2009, Acocella 2010, Chaves 2011a, Brettel 2010]; formerly Synechococcus sp. [Goosen 2008]; phr (P05327) [Zhang 2017]; phr (P05327) (i.e. Synechocystis sp.) [Rousseau 2018, Zhang 2016]; phr (P05327) (phr (P05327): i.e. Synechocystis sp.; ATCC 27144 / PCC 6301 / SAUG 1402/1 P05327 i.e. Synechocystis sp.) [Sato 2018]
Reaction and mechanism in Synechococcus elongatus PCC 7942 = FACHB-805: cyclobutadipyrimidine (in DNA) = 2 pyrimidine residues (in DNA) (mechanism) [Sancar 1990, MacFarlane 2003]; cyclobutadipyrimidine (in DNA) = 2 pyrimidine residues (in DNA) (by molecular dynamics simulation and quantum mechanical calculations it is shown that indirect electron tunneling via the protein medium is as important as direct electron transfer from the donor (FADH-) to the acceptor (cyclobutane pyrimidine dimmer). At Met353 site busy electron tunneling traffic is observed.) [Miyazawa 2008]; cyclobutadipyrimidine (in DNA) = 2 pyrimidine residues (in DNA) (on top of the transient formation of tryptophan radicals during photoactivation, evidence is found for oxidation of a tyrosine residue by a tryptophan radical. The tyrosine radical thus formed is reduced by an extrinsic reductant, suggesting that in this case the terminal intrinsic electron donor is tyrosine rather than tryptophan) [Chaves 2011a]; cyclobutadipyrimidine (in DNA) = 2 pyrimidine residues (in DNA) (the repair of CPD reveals seven electron-transfer (ET) reactions among ten elementary steps by a cyclic ET radical mechanism through bifurcating ET pathways, a direct tunneling route mediated by the intervening adenine and a two-step hopping path bridged by the intermediate adenine from the cofactor to damaged DNA, through the conserved folded flavin at the active site. Repair photocycle of the PLs and development of a unified repair mechanism for all CPD PLs with the critical, bifurcating electron transfer pathways through the folded flavin cofactor in the conserved active site structure, overview) [Zhang 2017]; cyclobutadipyrimidine (in DNA) = 2 pyrimidine residues (in DNA) molecular mechanism of the electron transfer, overview. The electronic coupling matrix element is 36/cm from the donor (FADH-) to the acceptor (CPD) by Mulliken-Hush (GMH) method and the bridge green function (GF) methods, and the estimated electron transfer time is 386 ps. Molecular dynamics simulations and ab initio molecular orbital calculations, and exploration of the electron tunneling pathway for 20 different structures during the MD trajectory, QM/MM calculation. The electron transfer route via Asn349 is the dominant pathway among the five major routes via (adenine/Asn349), (adenine/Glu283), (adenine/Glu283/Asn349/Met353), (Met353/Asn349), and (Asn349), indicating that Asn349 is an essential amino acid residue in the electron transfer reaction [Sato 2018]
Reaction and mechanism in Synechococcus elongatus PCC 7942 = FACHB-805: cyclobutadipyrimidine (in DNA) = 2 pyrimidine residues (in DNA) (photo-induced intramolecular electron transfer in photolyases and initial electron-transfer bifurcation in repair complexes. Seven electron-transfer reactions in 10 elementary steps in all classes of CPD photolyases. Unified electron-transfer pathway through a conserved structural configuration that bifurcates to favor direct tunneling in prokaryotes and a two step hopping mechanism in eukaryotes. Complete photocycles of CPD repair by class I and class II PLs, overview) [Zhang 2016]
Natural substrates and products in Synechococcus elongatus PCC 7942 = FACHB-805: cyclobutadipyrimidine in DNA -> ? (light-dependent(300-600 nm) monomerization of cyclobutyl pyrimidine dimers, formed between adjacent pyrimidines on the same DNA strand, upon exposure to UV irradiation, 220-320 nm) [Sutherland 1981]; cyclobutadipyrimidine in DNA -> 2 pyrimidine residues in DNA [MacFarlane 2003]; cyclobutadipyrimidine (in DNA) -> 2 pyrimidine residues (in DNA) [Zhang 2017, Rousseau 2018, Sato 2018, Zhang 2016]; cyclobutadipyrimidine (in DNA); comment, then products: ATCC 27144 / PCC 6301 / SAUG 1402/1 2 pyrimidine residues (in DNA) [Sato 2018]
Substrates and products in Synechococcus elongatus PCC 7942 = FACHB-805: cyclobutadipyrimidine in DNA -> pyrimidine residues in DNA [Yasui 1988, Sancar 1990, Tamada 1997, Masson 2009, Goosen 2008, Balland 2009]; cyclobutadipyrimidine in DNA -> pyrimidine residues in DNA (light-dependent(300-600 nm) monomerization of cyclobutyl pyrimidine dimers, formed between adjacent pyrimidines on the same DNA strand, upon exposure to ultraviolet irradiation, 220-320 nm) [Sutherland 1981]; cyclobutadipyrimidine in DNA -> 2 pyrimidine residues in DNA (dimeric and pentameric oligothymidine substrates, repairs cyclobutylpyrimidine dimers via photoinduced electron transfer from a reduced flavin adenine dinucleotide cofactor to the bound cyclobutylpyrimidine dimer) [MacFarlane 2003]; cyclobutadipyrimidine in DNA -> 2 pyrimidine residues in DNA [Zhang 2007]; cyclobutadipyrimidine in DNA -> pyrimidine residues in DNA (DNA photolyase recognizes ultraviolet-damaged DNA and breaks improperly formed covalent bonds within the cyclobutane pyrimidine dimer by a light-activated electron transfer reaction between FAD and cyclobutane pyrimidine dimer) [Miyazawa 2008]; cyclobutadipyrimidine in DNA -> pyrimidine residues in DNA (catalyzes photorepair of thymine dimers on UV damaged DNA) [Zheng 2008]; with photolyase (PL), proteinase K (PK) generates two large daughter proteins (PL-PK1 and PL-PK2), and lower molecular products (PL-PK3 and PL-PK4). PL-PK3 and PL-PK4 may derive from secondary proteolysis of PL-PK1 and PL-PK2, respectively. In photolyase, proteinase K is active at both proteolysis sites. Cleavage to yield PL-chymotrypsin, and PL-PK1 occurs at a common site in photolyase, specifically within the N-terminal, alpha/beta-domain at the W98-N99 and E94-A95 peptide bonds, respectively. PL-PK2 is generated by a cleavage between residues 402 and 404 [McLeod 2009]; a novel substrate (a modified thymidine 10-mer with a central cyclobutane pyrimidine dimer and all bases, except the one at the 3' end, replaced by 5,6-dihydrothymine) is repaired with an efficiency very similar to that of the conventional substrates (a 10-mer of unmodified thymidines containing a central cyclobutane pyrimidine dimer and an acetone-sensitized thymidine 18-mer containing in average six randomly distributed cyclobutane pyrimidine dimers per strand) [Thiagarajan 2010]; DNA repair protein [Mueller 2009]; enzyme in complex with CPD moiety, molecular docking study [Rousseau 2018]; cyclobutadipyrimidine (in DNA) -> 2 pyrimidine residues (in DNA) [Sato 2018]
Substrates and products in Synechococcus elongatus PCC 7942 = FACHB-805: cyclobutadipyrimidine (in DNA) -> ATCC 27144 / PCC 6301 / SAUG 1402/1 2 pyrimidine residues (in DNA) [Sato 2018]
Cofactors in Synechococcus elongatus PCC 7942 = FACHB-805: FAD (flavoprotein) [MacFarlane 2003]; 8-hydroxy-5-deazaflavin (light-harvesting chromophore, not essential for correct folding of the enzyme) [Kort 2004]; FAD (is indispensable for catalytic activity) [Kort 2004]; FAD [Miyazawa 2008, Thiagarajan 2010, Chaves 2011a, Rousseau 2018]; FADH2 [Miyazawa 2008, Masson 2009, Mueller 2009]; 8-hydroxy-5-deazaflavin (contains the chromophore 8-hydroxy-5-deazaflavin) [Goosen 2008]; FADH2 (contains the chromophore FADH2) [Goosen 2008]; flavin (requires fully reduced flavin for photorepair of DNA, full oxidation to FAD is not necessary for biological function, the reaction mechanism involves electron transfer to the substrate from the excited state of the flavin in its fully reduced state FADH- with subsequent electron return within a nanosecond) [Balland 2009]; 7,8-didemethyl-8-hydroxy-5-deazariboflavin [Zheng 2008]; FADH2 (the photoactivation of FADH- immediately preceding the electron transfer is a key step in the repair mechanism) [Zheng 2008]; FAD (large kinetic isotope and pH effects on the rate constants for FAD semiquinone oxidation, which reveal that proton transfer is rate-limiting. Photolyase-specific residues, Trp392 and Gly389, independently ensure a high kinetic barrier to semiquinone reactivity in photolyase, possibly through interactions with the adenine moiety of FAD and/or adjusting the polarity of the binding site. These residues have a much greater impact on semiquinone reactivity than the more FAD proximal Met353 or Ser395) [Damiani 2009]; 5,10-methenyltetrahydrofolate [Thiagarajan 2010]; 5,10-methenyltetrahydrofolate (bound at the interface between N-terminal and C-terminal domain) [Mueller 2009]; 8-hydroxy-5-deazariboflavin (bound at the interface between N-terminal and C-terminal domain) [Mueller 2009]; FAD (alpha-helical domain is harboring the FAD cofactor, essential for catalysis) [Mueller 2009]; deazaflavin (antenna cofactor) [Chaves 2011a]; 8-hydroxy-7,8-didemethyl-5-deazariboflavin (antenna pigment in Anacystis nidulans absorbs blue/near UV light and transfers the excitation energy fast and efficiently to FADH-) [Brettel 2010]; FAD (photolyase's essential cofactor is a non-covalently bound flavin adenine dinucleotide in fully reduced state (FADH-)) [Brettel 2010]; FAD (dependent on, adopts a uniquely folded configuration at the active site that plays a critical functional role in DNA repair, overview. Dynamics of flavin cofactor and its repair photocycles by different classes of photolyases, overview. Photolyase utilizes FADH-, not FAD- radical as the active state) [Zhang 2017]
Cofactors in Synechococcus elongatus PCC 7942 = FACHB-805: FAD the adenine moiety of FADH- bridges between the electron donating isoalloxazine ring and CPD via two hydrogen bonds, suggesting the presence of electron transfer pathways via adenine [Sato 2018]; FAD (the enzyme uses a fully reduced flavin, FADH-, cofactor to repair sunlight-induced DNA lesions) [Zhang 2016]
Activators (+) in Synechococcus elongatus PCC 7942 = FACHB-805: FADH2 (two pathways for the electron transfer: the direct one, where the electron is transferred from the terminal methyl group of flavin to the carbonyl group of a thymine, and the indirect one, where the electron is ultimately transferred from the amino group of adenine to the carbonyl groups of the thymine dimer. Adenine in photolyase acts as an electrostatic bouncer that shoves the charge flow from flavin toward the DNA lesion that photolyase repairs. Electron transfer occurs from the flavin photolyase cofactor to the cyclobutane ring of DNA, previously formed by light-induced cycloaddition of adjacent pyrimidine bases) [Acocella 2010]
Inhibitors (-) in Synechococcus elongatus PCC 7942 = FACHB-805: product inhibition through interaction with either the protease or the parent protein. The former leads to cleavage of the daughter proteins and can account for reduced cleavage of parent photolyase [McLeod 2009]
Specific activity in Synechococcus elongatus PCC 7942 = FACHB-805: photoreactivation experiments indicate that the survival rate decreases from 100 to 2.6% when the UV-C flux is increased from 1.1 to 68.5 microWatt/cm2. Photolyase is inactivated at UV-C intensities = 25.5 microWatt/cm2 due to structure changes of the photolyase. [Zhang 2007]
Function in Synechococcus elongatus PCC 7942 = FACHB-805: physiological function (photolyase can repair UV-damaged DNA in a mechanism requiring light and DNA base flipping, whereas cytochromes cannot repair DNA. Evolution of loop sequence likely plays a key role in functional diversification of cryptochromes and photolyases, through tuning of substrate recognition. Cryptochrome-DASH recognition loop peptide folds 2.5fold faster than its counterpart in photolyase, predominantly due to a lower enthalpy of activation. Binding duplex DNA in the catalytically-active base-flipped conformation imposes significant order on the recognition loop, and a corresponding entropic penalty, which may be surmounted by the more preorganized photolyase recognition loop, but may impose too large a barrier for the more dynamic loop in cryptochrome-DASH) [Brolich 2010]; evolution (the enzyme belongs to the enzyme superfamily of photolyase/cryptochromes. Dynamics of flavin cofactor and its repair photocycles by different classes of photolyases, overview. The unified, bifurcated electron transfer mechanism elucidates the molecular origin of various repair quantum yields of different photolyases from three life kingdoms. Classes of photolyases and structures of CPD and 6-4 photolyases, overview. The diverse subfamily of CPD photolyases consists of classes I, II and III, and ssDNA PLs) [Zhang 2017]; the crystal structure of Anacystis nidulans photolyase with CPD complex shows that the Ade moiety of FADH- is at van der Waals distances with both base moieties of CPD, 3.1 A to the 5' side and 3.2 A to 3'. The first carbon atom is linked to the isoalloxazine ring at 3.6 A [Zhang 2017]; physiological function (CPD photolyase, a flavoenzyme containing flavin adenine dinucleotide (FAD) molecule as a catalytic cofactor, repairs UV-induced DNA damage of cyclobutane pyrimidine dimer (CPD) photoproduct using blue light. The FAD cofactor, conserved in the whole protein superfamily of photolyase/cryptochromes, adopts a unique folded configuration at the active site that plays a critical functional role in DNA repair. Class I photolyase shows electron tunneling and high repair efficiency) [Zhang 2017]; enzyme structure comparisons and molecular modeling, overview. The enzyme AnPL from Anacystis nidulans is mesophile. There is a significant adenine-mediated superexchange contribution to the electron transfer repair reaction when CPD is complexed with the photolyases in Anacystis nidulans (mesophile) and in the two extremophiles (Thermus thermophilus and Sulfolobus tokodaii) at their physiological temperatures. In contrast, the predominant electron transfer mechanism in the Escherichia coli photolyase at its physiological temperature (37°C) is direct electron transfer, with only about 3% of the strongest electron transfer pathways mediated by adenine. Role of adenine in the CPD repair, adenine flipping [Rousseau 2018]
Function in Synechococcus elongatus PCC 7942 = FACHB-805: to analyze the UV-induced DNA lesion repair mechanism, the excited states of the active site (including the electron donor and acceptor) is calculated [Sato 2018]; physiological function the photoinduced electron transfer (ET) reaction of cyclobutane pyrimidine dimer (CPD) photolyase plays an essential role in its DNA repair reaction [Sato 2018]; evolution (CPD photolyases are highly diversified and can be subdivided into three classes (I to III), as well as single-stranded DNA (ssDNA)-specific PLs. Unrooted phylogenetic tree of the PL-CRY protein family and representative members.The class II PL is distant from the other subfamilies, critical active-site residues that vary between the class I PLs and the other subfamilies, overview) [Zhang 2016]; physiological function (CPD photolyase is a blue-light-activated enzyme that repairs ultraviolet-induced DNA damage which occurs in the form of cyclobutane pyrimidine dimers (CPDs). The enzyme uses a fully reduced flavin (FADH-) cofactor to repair sunlight-induced DNA lesions) [Zhang 2016]

References:
[Yasui 1988] Yasui, A.; Takao, M.; Oikawa, A.; Kiener, A.; Walsh, C.T.; Eker, A.P.M. Cloning and characterization of a photolyase gene from the cyanobacterium Anacystis nidulans (1988), Nucleic Acids Res., 16, 4447-4463.
[Sutherland 1981] Sutherland, B.M. Photoreactivating enzymes (1981), The Enzymes, 3rd Ed. (Boyer, P. D. , ed. ), 14, 481-505.
[Sancar 1990] Sancar, G.B. DNA photolyases: physical properties, action mechanism, and roles in dark repair (1990), Mutat. Res., 236, 147-160.
[Tamada 1997] Tamada, T.; Kitadokoro, K.; Higuchi, Y.; Inaka, K.; Yasui, A.; de Ruiter, P.E.; Eker, A.P.M.; Miki, K. Crystal structure of DNA photolyase from Anacystis nidulans [letter (1997), Nat. Struct. Biol., 4, 887-891.
[MacFarlane 2003] MacFarlane, A.W.t.; Stanley, R.J. cis-syn Thymidine dimer repair by DNA photolyase in real time (2003), Biochemistry, 42, 8558-8568.
[Kort 2004] Kort, R.; Komori, H.; Adachi, S.; Miki, K.; Eker, A. DNA apophotolyase from Anacystis nidulans: 1.8 A structure, 8-HDF reconstitution and X-ray-induced FAD reduction (2004), Acta Crystallogr. Sect. D, 60, 1205-1213.
[Mees 2004] Mees, A.; Klar, T.; Gnau, P.; Hennecke, U.; Eker, A.P.; Carell, T.; Essen, L.O. Crystal structure of a photolyase bound to a CPD-like DNA lesion after in situ repair (2004), Science, 306, 1789-1793.
[Hu 2008] Hu, J.; Quek, P.H. Effects of UV radiation on photolyase and implications with regards to photoreactivation following low- and medium-pressure UV disinfection (2008), Appl. Environ. Microbiol., 74, 327-328.
[Yang 2006] Yang, K.; Stanley, R.J. Differential distortion of substrate occurs when it binds to DNA photolyase: a 2-aminopurine study (2006), Biochemistry, 45, 11239-11245.
[Byrdin 2007] Byrdin, M.; Villette, S.; Eker, A.P.; Brettel, K. Observation of an intermediate tryptophanyl radical in W306F mutant DNA photolyase from Escherichia coli supports electron hopping along the triple tryptophan chain (2007), Biochemistry, 46, 10072-10077.
[Zhang 2007] Zhang, L.W.; Li, M.; Wu, Q.Y. Influence of ultraviolet-C on structure and function of Synechococcus sp. PCC 7942 photolyase (2007), Biochemistry (Moscow), 72, 540-544.
[Xu 2006] Xu, L.; Zhang, D.; Mu, W.; van Berkel, W.J.; Luo, Z. Reversible resolution of flavin and pterin cofactors of His-tagged Escherichia coli DNA photolyase (2006), Biochim. Biophys. Acta, 1764, 1454-1461.
[Miyazawa 2008] Miyazawa, Y.; Nishioka, H.; Yura, K.; Yamato, T. Discrimination of class I CPD photolyase from blue light photoreceptors by single methionine residue (2008), Biophys. J., 94, 2194-2203.
[Essen 2006] Essen, L.O.; Klar, T. Light-driven DNA repair by photolyases (2006), Cell. Mol. Life Sci., 63, 1266-1277.
[Lukacs 2006] Lukacs, A.; Eker, A.P.; Byrdin, M.; Villette, S.; Pan, J.; Brettel, K.; Vos, M.H. Role of the middle residue in the triple tryptophan electron transfer chain of DNA photolyase: ultrafast spectroscopy of a Trp-->Phe mutant (2006), J. Phys. Chem. B, 110, 15654-15658.
[Yang 2007] Yang, K.; Matsika, S.; Stanley, R.J. 6MAP, a fluorescent adenine analogue, is a probe of base flipping by DNA photolyase (2007), J. Phys. Chem. B, 111, 10615-10625.
[Sancar 2006] Sancar, G.B.; Sancar, A. Purification and characterization of DNA photolyases (2006), Methods Enzymol., 408, 121-156.
[Prytkova 2007] Prytkova, T.R.; Beratan, D.N.; Skourtis, S.S. Photoselected electron transfer pathways in DNA photolyase (2007), Proc. Natl. Acad. Sci. USA, 104, 802-807.
[Xu 2008a] Xu, L.; Mu, W.; Ding, Y.; Luo, Z.; Han, Q.; Bi, F.; Wang, Y.; Song, Q. Active site of Escherichia coli DNA photolyase: Asn378 is crucial both for stabilizing the neutral flavin radical cofactor and for DNA repair (2008), Biochemistry, 47, 8736-8743.
[Masson 2009] Masson, F.; Laino, T.; Rothlisberger, U.; Hutter, J. A QM/MM investigation of thymine dimer radical anion splitting catalyzed by DNA photolyase (2009), Chemphyschem, 10, 400-410.
[Goosen 2008] Goosen, N.; Moolenaar, G.F. Repair of UV damage in bacteria (2008), DNA Repair, 7, 353-379.
[Lukacs 2008] Lukacs, A.; Eker, A.P.; Byrdin, M.; Brettel, K.; Vos, M.H. Electron hopping through the 15 A triple tryptophan molecular wire in DNA photolyase occurs within 30 ps (2008), J. Am. Chem. Soc., 130, 14394-14395.
[Kao 2008] Kao, Y.T.; Tan, C.; Song, S.H.; Oztuerk, N.; Li, J.; Wang, L.; Sancar, A.; Zhong, D. Ultrafast dynamics and anionic active states of the flavin cofactor in cryptochrome and photolyase (2008), J. Am. Chem. Soc., 130, 7695-7701.
[Balland 2009] Balland, V.; Byrdin, M.; Eker, A.P.; Ahmad, M.; Brettel, K. What makes the difference between a cryptochrome and DNA photolyase? A spectroelectrochemical comparison of the flavin redox transitions (2009), J. Am. Chem. Soc., 131, 426-427.
[Sancar 2008] Sancar, A. Structure and function of photolyase and in vivo enzymology: 50th Anniversary (2008), J. Biol. Chem., 283, 32153-32157.
[Murphy 2008] Murphy, A.K.; Tammaro, M.; Cortazar, F.; Gindt, Y.M.; Schelvis, J.P. Effect of the cyclobutane cytidine dimer on the properties of Escherichia coli DNA photolyase (2008), J. Phys. Chem. B, 112, 15217-15226.
[Byrdin 2008] Byrdin, M.; Villette, S.; Espagne, A.; Eker, A.P.; Brettel, K. Polarized transient absorption to resolve electron transfer between tryptophans in DNA photolyase (2008), J. Phys. Chem. B, 112, 6866-6871.
[Zheng 2008] Zheng, X.; Garcia, J.; Stuchebrukhov, A.A. Theoretical study of excitation energy transfer in DNA photolyase (2008), J. Phys. Chem. B, 112, 8724-8729.
[Yang 2008] Yang, K.; Stanley, R.J. The extent of DNA deformation in DNA photolyase-substrate complexes: a solution state fluorescence study (2008), Photochem. Photobiol., 84, 741-749.
[Henbest 2008] Henbest, K.B.; Maeda, K.; Hore, P.J.; Joshi, M.; Bacher, A.; Bittl, R.; Weber, S.; Timmel, C.R.; Schleicher, E. Magnetic-field effect on the photoactivation reaction of Escherichia coli DNA photolyase (2008), Proc. Natl. Acad. Sci. USA, 105, 14395-14399.
[McLeod 2009] McLeod, N.R.; Brolich, M.A.; Damiani, M.J.; ONeill, M.A. Distinct recognition loop dynamics in cryptochrome-DASH and photolyase revealed by limited proteolysis (2009), Biochem. Biophys. Res. Commun., 385, 424-429.
[Brolich 2010] Brolich, M.A.; Wang, L.; ONeill, M.A. Folding kinetics of recognition loop peptides from a photolyase and cryptochrome-DASH (2010), Biochem. Biophys. Res. Commun., 391, 874-878.
[Damiani 2009] Damiani, M.J.; Yalloway, G.N.; Lu, J.; McLeod, N.R.; ONeill, M.A. Kinetic stability of the flavin semiquinone in photolyase and cryptochrome-DASH (2009), Biochemistry, 48, 11399-11411.
[Thiagarajan 2010] Thiagarajan, V.; Villette, S.; Espagne, A.; Eker, A.P.; Brettel, K.; Byrdin, M. DNA repair by photolyase: a novel substrate with low background absorption around 265 nm for transient absorption studies in the UV (2010), Biochemistry, 49, 297-303.
[Mueller 2009] Mueller, M.; Carell, T. Structural biology of DNA photolyases and cryptochromes (2009), Curr. Opin. Struct. Biol., 19, 277-285.
[Okafuji 2010] Okafuji, A.; Biskup, T.; Hitomi, K.; Getzoff, E.D.; Kaiser, G.; Batschauer, A.; Bacher, A.; Hidema, J.; Teranishi, M.; Yamamoto, K.; Schleicher, E.; Weber, S. Light-induced activation of class II cyclobutane pyrimidine dimer photolyases (2010), DNA Repair, 9, 495-505.
[Kodali 2009] Kodali, G.; Siddiqui, S.U.; Stanley, R.J. Charge redistribution in oxidized and semiquinone E. coli DNA photolyase upon photoexcitation: stark spectroscopy reveals a rationale for the position of Trp382 (2009), J. Am. Chem. Soc., 131, 4795-4807.
[Moldt 2009] Moldt, J.; Pokorny, R.; Orth, C.; Linne, U.; Geisselbrecht, Y.; Marahiel, M.A.; Essen, L.O.; Batschauer, A. Photoreduction of the folate cofactor in members of the photolyase family (2009), J. Biol. Chem., 284, 21670-21683.
[Byrdin 2010] Byrdin, M.; Lukacs, A.; Thiagarajan, V.; Eker, A.P.; Brettel, K.; Vos, M.H. Quantum yield measurements of short-lived photoactivation intermediates in DNA photolyase: toward a detailed understanding of the triple tryptophan electron transfer chain (2010), J. Phys. Chem. A, 114, 3207-3214.
[Acocella 2010] Acocella, A.; Jones, G.A.; Zerbetto, F. What is adenine doing in photolyase? (2010), J. Phys. Chem. B, 114, 4101-4106.
[Sokolowsky 2010] Sokolowsky, K.; Newton, M.; Lucero, C.; Wertheim, B.; Freedman, J.; Cortazar, F.; Czochor, J.; Schelvis, J.P.; Gindt, Y.M. Spectroscopic and Thermodynamic Comparisons of Escherichia coli DNA Photolyase and Vibrio cholerae Cryptochrome 1 (2010), J. Phys. Chem. B, 114, 7121-7130.
[Lucas-Lledo 2009] Lucas-Lledo, J.I.; Lynch, M. Evolution of mutation rates: phylogenomic analysis of the photolyase/cryptochrome family (2009), Mol. Biol. Evol., 26, 1143-1153.
[Chang 2010] Chang, C.W.; Guo, L.; Kao, Y.T.; Li, J.; Tan, C.; Li, T.; Saxena, C.; Liu, Z.; Wang, L.; Sancar, A.; Zhong, D. Ultrafast solvation dynamics at binding and active sites of photolyases (2010), Proc. Natl. Acad. Sci. USA, 107, 2914-2919.
[Chaves 2011a] Chaves, I.; Pokorny, R.; Byrdin, M.; Hoang, N.; Ritz, T.; Brettel, K.; Essen, L.O.; van der Horst, G.T.; Batschauer, A.; Ahmad, M. The cryptochromes: blue light photoreceptors in plants and animals (2011), Annu. Plant Biol., 62, 335-364.
[Brettel 2010] Brettel, K.; Byrdin, M. Reaction mechanisms of DNA photolyase (2010), Curr. Opin. Struct. Biol., 20, 693-701.
[Xu 2010b] Xu, L.; Zhu, G. The roles of several residues of Escherichia coli DNA photolyase in the highly efficient photo-repair of cyclobutane pyrimidine dimers (2010), J. Nucleic Acids, 2010, 794782.
[Wijaya 2013] Wijaya, I.M.; Zhang, Y.; Iwata, T.; Yamamoto, J.; Hitomi, K.; Iwai, S.; Getzoff, E.D.; Kandori, H. Detection of distinct alpha-helical rearrangements of cyclobutane pyrimidine dimer photolyase upon substrate binding by Fourier transform infrared spectroscopy (2013), Biochemistry, 52, 1019-1027.
[Wilson 2011] Wilson, T.J.; Crystal, M.A.; Rohrbaugh, M.C.; Sokolowsky, K.P.; Gindt, Y.M. Evidence from thermodynamics that DNA photolyase recognizes a solvent-exposed CPD lesion (2011), J. Phys. Chem. B, 115, 13746-13754.
[Liu 2011] Liu, Z.; Tan, C.; Guo, X.; Kao, Y.T.; Li, J.; Wang, L.; Sancar, A.; Zhong, D. Dynamics and mechanism of cyclobutane pyrimidine dimer repair by DNA photolyase (2011), Proc. Natl. Acad. Sci. USA, 108, 14831-14836.
[Sancar 2016] Sancar, A. Mechanisms of DNA repair by photolyase and excision nuclease (Nobel lecture) (2016), Angew. Chem. Int. Ed. Engl., 55, 8502-8527 .
[Zhang 2017] Zhang, M.; Wang, L.; Zhong, D. Photolyase dynamics and electron-transfer mechanisms of DNA repair (2017), Arch. Biochem. Biophys., 632, 158-174 .
[Schelvis 2015] Schelvis, J.P.; Zhu, X.; Gindt, Y.M. Enzyme-substrate binding kinetics indicate that photolyase recognizes an extrahelical cyclobutane thymidine dimer (2015), Biochemistry, 54, 6176-6185 .
[Mueller 2016] Mueller, P.; Brettel, K.; Grama, L.; Nyitrai, M.; Lukacs, A. Photochemistry of wild-type and N378D mutant E. coli DNA photolyase with oxidized FAD cofactor studied by transient absorption spectroscopy (2016), Chemphyschem, 17, 1329-1340 .
[Rousseau 2018] Rousseau, B.J.G.; Shafei, S.; Migliore, A.; Stanley, R.J.; Beratan, D.N. Determinants of photolyases DNA repair mechanism in Mesophiles and Extremophiles (2018), J. Am. Chem. Soc., 140, 2853-2861 .
[Sato 2018] Sato, R.; Kitoh-Nishioka, H.; Ando, K.; Yamato, T. Electron transfer pathways of cyclobutane pyrimidine dimer photolyase revisited (2018), J. Phys. Chem. B, 122, 6912-6921 .
[Narayanan 2017] Narayanan, M.; Singh, V.R.; Kodali, G.; Moravcevic, K.; Stanley, R.J. An ethenoadenine FAD analog accelerates UV dimer repair by DNA photolyase (2017), Photochem. Photobiol., 93, 343-354 .
[Kavakli 2017] Kavakli, I.H.; Baris, I.; Tardu, M.; Guel, S.; Oener, H.; Cal, S.; Bulut, S.; Yarparvar, D.; Berkel, C.; Ustaoglu, P.; Aydin, C. The photolyase/cryptochrome family of proteins as DNA repair enzymes and transcriptional repressors (2017), Photochem. Photobiol., 93, 93-103 .
[Liu 2015] Liu, Z.; Wang, L.; Zhong, D. Dynamics and mechanisms of DNA repair by photolyase (2015), Phys. Chem. Chem. Phys., 17, 11933-11949 .
[Zhang 2016] Zhang, M.; Wang, L.; Shu, S.; Sancar, A.; Zhong, D. Bifurcating electron-transfer pathways in DNA photolyases determine the repair quantum yield (2016), Science, 354, 209-213 .
[Vechtomova 2020] Vechtomova, Y.L.; Telegina, T.A.; Kritsky, M.S. Evolution of proteins of the DNA photolyase/cryptochrome family (2020), Biochemistry, 85, S131-S153.